PDGFR-beta signaling pathway (part 5 of 5)
Source: NCI Pathway Interaction Database, through Pathway Commons. Organism: Homo sapiens.
These relations were computed from reaction records, so a cited paper may support only one of the underlying steps.

Binary relations derived from the pathway's reactions:
- Found in complexes with one another: LCK, PDGFB, PDGFRB, RASA1.
- Found in complexes with one another: LYN, PDGFB, PDGFRB, RASA1 [PMID 1544885].
- Found in complexes with one another: NHERF2, PDGFB, PDGFRB, PTEN.
- Found in complexes with one another: PDGFB, PDGFRB, RASA1, SRC.
- Found in complexes with one another: PDGFB, PDGFRB, RASA1, YES1 [PMID 1544885].
- Found in complexes with one another: CBL, PDGFB, PDGFRB.
- Found in complexes with one another: GRB10, PDGFB, PDGFRB.
- Found in complexes with one another: LRP1, PDGFB, PDGFRB.
- Found in complexes with one another: PDGFB, PDGFRB, PLCG1 [PMID 10579907].
- Found in complexes with one another: KSR1, MAP2K1, SFN [PMID 17979178, 18332145].
- Found in complexes with one another: KSR1, MAP2K2, YWHAB.
- Found in complexes with one another: KSR1, MAP2K1, YWHAE [PMID 17979178].
- Found in complexes with one another: KSR1, MAP2K1, YWHAG.
- Found in complexes with one another: KSR1, MAP2K1, YWHAH.
- Found in complexes with one another: KSR1, MAP2K1, YWHAQ.
- Found in complexes with one another: KSR1, MAP2K1, YWHAZ.
- Found in complexes with one another: BRAF, RAF1, SFN [PMID 16364920, 17097148, 17979178, 18332145].
- Found in complexes with one another: BRAF, RAF1, YWHAB [PMID 17097148].
- Found in complexes with one another: BRAF, RAF1, YWHAE [PMID 17097148, 17979178].
- Found in complexes with one another: BRAF, RAF1, YWHAG [PMID 17097148].
- Found in complexes with one another: BRAF, RAF1, YWHAH [PMID 17097148].
- Found in complexes with one another: BRAF, RAF1, YWHAQ [PMID 17097148].
- Found in complexes with one another: BRAF, RAF1, YWHAZ [PMID 17097148, 18332145].
- Found in complexes with one another: MAP2K1, YWHAB.
- Found in complexes with one another: MAP2K2, SFN.
- Found in complexes with one another: MAP2K2, YWHAE [PMID 17979178].
- Found in complexes with one another: MAP2K2, YWHAG.
- Found in complexes with one another: MAP2K2, YWHAH.
- Found in complexes with one another: MAP2K2, YWHAQ.
- Found in complexes with one another: MAP2K2, YWHAZ.
- Found in complexes with one another: ABI1, EPS8, SOS1 [PMID 14565974].
- Found in complexes with one another: ABI1, BRK1, CYFIP2, NCKAP1, WASF2 [PMID 15070726, 16155590].
- Found in complexes with one another: ACTR2, ACTR3, ARPC1B, ARPC2, ARPC3, ARPC4, ARPC5 [PMID 9359840, 14681455, 26655834, 32661131].
- Found in complexes with one another: AFDN, PTPN11.
- Found in complexes with one another: AFDN, RAP1A.
- Found in complexes with one another: AFDN, RAP1B.
- Found in complexes with one another: AFDN, SIPA1.
- Found in complexes with one another: ACTN4, RAB5A, USP6NL.
- Found in complexes with one another: PIK3CA, PIK3R1 [PMID 10372961, 10508235, 11114738, 13678960, 14681455, 15689573 and 7 more].
- Found in complexes with one another: PIK3CB, PIK3R1 [PMID 10372961, 10508235, 11114738, 13678960, 14681455, 15689573 and 7 more].
- Found in complexes with one another: PPP2CA, PPP2R1A, PPP2R2B [PMID 10681496, 11588171, 12370081, 12506124, 15761952, 18782753].
- Found in complexes with one another: ELK1, SRF [PMID 7540136].
- Found in complexes with one another: MYOCD, SRF [PMID 15367672].
- Found in complexes with one another: ARHGDIA, RAC1.
- Found in complexes with one another: JUN, JUND.
- Found in complexes with one another: PIK3CG, PIK3R6 [PMID 10358071, 14681455, 20379207, 24587488].